SP1 (Sp1 transcription factor)
Signalling relations curated in SPIKE. Organism: Homo sapiens.

Upstream: E2F7 inhibits (-) SP1 by transcription regulation [Hazar-Rethinam 2011, PMID 21248772]
Upstream: ATM regulates (effect not stated) SP1 by phosphorylation
Upstream: HSPB1 activates (+) SP1 by physical interaction [Friedman 2009, PMID 19656944]
Upstream: ATM activates (+) SP1 by phosphorylation [Olofsson 2007, PMID 18171990] [Iwahori 2008, PMID 18619531]
Upstream: TXN activates (+) SP1 [Lukosz 2009, PMID 19737086]
Upstream: PTEN inhibits (-) SP1 by dephosphorylation [Kang-Park 2003, PMID 12804776]
Upstream: SMAD2 activates (+) the regulation of COL1A1 by SP1 by transcription regulation, acting on SP1 [Sysa 2009, PMID 19558215]
Upstream: MAPK8 activates (+) SP1 by phosphorylation [Chuang 2008, PMID 18199680]
Upstream: ATR activates (+) SP1 by phosphorylation [Iwahori 2008, PMID 18619531]
Downstream: SP1 activates (+) WNT5A by transcription regulation [Katoh 2009, PMID 19424602]
Downstream: SP1 activates (+) GDF15 by transcription regulation [Baek 2002, PMID 11895857]
Downstream: SP1 activates (+) BNIP3L by transcription regulation [G?lvez 2006, PMID 16291751]
Downstream: SP1 activates (+) the regulation of CDKN1A by HDAC4 by physical interaction, acting on HDAC4 [Mottet 2009, PMID 18850004]
Downstream: SP1 activates (+) CDKN1A by transcription regulation. synergism with p53 [Moon 2006, PMID 17026958]
Downstream: SP1 activates (+) POLK by transcription regulation [Lemee 2007, PMID 17099721]
Downstream: SP1 activates (+) TBX21 by transcription regulation [Yu 2007, PMID 17705132]
Downstream: SP1 activates (+) PKD1 by transcription regulation [Jeon 2007, PMID 17890878]
Downstream: SP1 activates (+) SLC47A1 by transcription regulation [Kajiwara 2007, PMID 17855482]
Downstream: SP1 activates (+) SLU7 by transcription regulation [Alberstein 2007, PMID 17804646]
Downstream: SP1 activates (+) GCNT1 by transcription regulation [Falkenberg 2007, PMID 17530395]
Downstream: SP1 activates (+) LHX4 by transcription regulation [Liu 2008, PMID 18053794]
Downstream: SP1 activates (+) MDC1 by transcription regulation [Bu 2008, PMID 18173747]
Downstream: SP1 activates (+) KLF8 by transcription regulation [Wang 2008, PMID 18353772]
Downstream: SP1 activates (+) PADI3 by transcription regulation [Dong 2006, PMID 16671893]
Downstream: SP1 activates (+) CBS by transcription regulation [Maclean 2004, PMID 14670973]
Downstream: SP1 activates (+) PROS1 by transcription regulation [de Wolf 2006, PMID 16672217]
Downstream: SP1 activates (+) HAS2 by transcription regulation [Monslow 2006, PMID 16603733]
Downstream: SP1 activates (+) LHCGR by transcription regulation [Zhang 2003, PMID 12972613]
Downstream: SP1 activates (+) MGST1 by mrna stability [Ekstr?m 2003, PMID 12818425]
Downstream: SP1 inhibits (-) CCNB1 by transcription regulation [Innocente 2005, PMID 15737644] [Innocente 2005, PMID 15710382]
Downstream: SP1 activates (+) NOS3 by transcription regulation [Zhang 1995, PMID 7541039]
Downstream: SP1 activates (+) DPYD by transcription regulation [Zhang 2006, PMID 16806531]
Downstream: SP1 activates (+) ATP2C1 by transcription regulation [Kawada 2005, PMID 15955096]
Downstream: SP1 activates (+) SLC6A3 by transcription regulation [Wang 2005, PMID 15816870]
Downstream: SP1 activates (+) ABCC3 by transcription regulation [Chen 2007, PMID 17272513]
Downstream: SP1 activates (+) SLC67A1 by transcription regulation [Ali 2009, PMID 18996451]
Downstream: SP1 activates (+) PRNP by transcription regulation [Qin 2009, PMID 19064990]
Downstream: SP1 activates (+) LDHC by transcription regulation [Tang 2009, PMID 18930904]
Downstream: SP1 activates (+) CCL5 by transcription regulation [Kumar 2009, PMID 19124744]
Downstream: SP1 activates (+) VEGFA by transcription regulation [Song 2009, PMID 19147754]
Downstream: SP1 activates (+) BIRC5 by transcription regulation [Mityaev 2008, PMID 19120021]
Downstream: SP1 activates (+) EZR by transcription regulation [Gao 2009, PMID 19164283]
Downstream: SP1 activates (+) KCTD10 by transcription regulation [Liu 2009, PMID 19154347]
Downstream: SP1 activates (+) COL1A1 by transcription regulation [Sysa 2009, PMID 19558215]
Downstream: SP1 activates (+) ADAM17 by transcription regulation [Szalad 2009, PMID 19772640]
Downstream: SP1 activates (+) SMARCA1 by transcription regulation [Xia 2008, PMID 18243132]
Downstream: SP1 activates (+) ADGRE5 by transcription regulation [Wobus 2008, PMID 18329191]
Downstream: SP1 activates (+) SOD3 by transcription regulation [Zelko 2008, PMID 18314536]
Downstream: SP1 activates (+) SREBF1 by transcription regulation [Fern?ndez-Alvarez 2008, PMID 18068676]
Downstream: SP1 activates (+) LAT by transcription regulation [Whitten 2008, PMID 18343609]
Downstream: SP1 activates (+) IL10 by transcription regulation [Larsson 2009, PMID 18843277]
Downstream: SP1 activates (+) ENTPD1 by mrna stability [Eltzschig 2009, PMID 18812468]
Downstream: SP1 activates (+) BBC3 by transcription regulation [Wang 2008, PMID 18811981]
Downstream: SP1 activates (+) TAF1A by transcription regulation [Asaka 2008, PMID 18809386]
Downstream: SP1 activates (+) SLC11A1 by transcription regulation [Richer 2008, PMID 18786141]
Downstream: SP1 activates (+) SLC25A1 by transcription regulation [Iacobazzi 2008, PMID 18706393]
Downstream: SP1 activates (+) CD2AP by transcription regulation [Lu 2008, PMID 18396147]
Downstream: SP1 activates (+) IER3 by transcription regulation [Im hj 2002, PMID 11844788]
Interacts with: HMGA1 (IP) [PMID 12665574]; NCK1 [PMID 17474147]; NFYC (Y2H) [PMID 20936779]; PRKCD [PMID 19169273]; HDAC2 (IP) [PMID 16713569]; FOXM1 [PMID 17141659]; ABL1 [PMID 17474147]; MYC (IP) [PMID 16713569]; PML (IP) [PMID 16713569]; KLF4 (IP) [PMID 16713569]; SMAD3 [PMID 10878024]; CRK [PMID 17474147]; MAPK11 (Y2H) [PMID 17145710]; SMAD4 [PMID 10878024]; EGR1 (IP) [PMID 20121949]; POU2F1 (IP) [PMID 16713569, 19070619]; RARG [PMID 10361124]; HDAC1 (IP) [PMID 12847090, 16713569]; RUNX1 (IP) [PMID 18519037]; PER3 [PMID 15523643, 16623715]; AR [PMID 10809237]; HIF1A (IP) [PMID 17024177]; HNF4A (IP) [PMID 16713569]; PSMC5 (IP) [PMID 16713569]; ETS1 [PMID 10942775]
Interacts with: SHC1 (IP) [PMID 16713569]; BRCA1 (IP) [PMID 16713569]; RXRA (IP) [PMID 16713569]; EPAS1 (IP) [PMID 17024177]; HCFC1 (IP) [PMID 16713569]; RARB [PMID 10361124]; RARA (IP) [PMID 10361124, 16713569]; FYN [PMID 17474147]; HTT (IP) [PMID 11988536, 16713569]; MSX1 (IP) [PMID 16713569]; SRC [PMID 17474147]; SREBF2 (IP) [PMID 16713569]; SREBF1 (IP) [PMID 16713569]; MYOD1 (IP) [PMID 16713569]; JUN (IP) [PMID 10973489, 16713569]; ARNT [PMID 10471301]; TP53 (IP) [PMID 15710382, 16713569]; GABPA (IP) [PMID 11237613]; SMAD2 [PMID 12631740]; AATF (IP) [PMID 12847090]; RBBP4 (IP) [PMID 16713569]; HSPB1 (IP) [PMID 19656944]; ASH2L (Y2H) [PMID 17145710]